Regulon: FMN regulon
Species: Streptococcus sanguinis SK36
Database: RegPrecise 3
Biological process: Riboflavin biosynthesis
Effector: Flavin mononucleotide
Regulator family: RF00050
Regulog: FMN - Streptococcaceae
Regulator type: RNA regulatory element
Size: 2 genes in 1 operons
Method: comparative genomics reconstruction; positions are relative to the first gene's start codon

Regulated operons:
- ribU-SP_0489. Element: ATGATGTCTTCAGGG... at -281 (score 111.2). Genes: ribU (SSA_1773): Substrate-specific component RibU of riboflavin ECF transporter; SP_0489 (SSA_1772): Membrane-associated phospholipid phosphatase.
